Pathway figure: The Unfolded Protein Response in the ER
Paper: Unfolded protein stress in the endoplasmic reticulum and mitochondria: a role in neurodegeneration. Sebastián Bernales, et al. Front Aging Neurosci. 2012;4:5. PMC3336107, F1
Text mining of the figure suggests these Homo sapiens genes: ATF6, XBP1, ATF4

Caption: The Unfolded Protein Response in the ER. Several environment alterations including changes in the cellular redox state, calcium concentration, ATP concentration, and inhibition of protein glycosylation affect the protein folding capacity of the ER. Three transmembrane ER receptors, IRE1, ATF6, and PERK, sense unfolded proteins in the lumen of the ER and promote the transcription of genes whose protein products increase the folding capacity of the cell: ER chaperones [BIP, calnexin, protein disulfide isomerase (PDI), and calreticulin], ER biosynthetic machinery, and components of the ERAD degradation pathway.
